Drug: Canagliflozin and metformin
KEGG drug D10587
Also called: Invokamet (TN)

## Properties
Component: (Metformin hydrochloride | Metformin), Canagliflozin hydrate

## Efficacy
Antidiabetic

## Diseases
Type 2 diabetes mellitus

## Interactions
Drug interaction

## Class
Antidiabetic agent
DG02044  Hypoglycemic agent
DG03034  Combination of metformin and SGLT2 inhibitor

## Classification
Anatomical Therapeutic Chemical (ATC) classification > A ALIMENTARY TRACT AND METABOLISM > A10 DRUGS USED IN DIABETES > A10B BLOOD GLUCOSE LOWERING DRUGS, EXCL. INSULINS > A10BD Combinations of oral blood glucose lowering drugs > A10BD16 Metformin and canagliflozin
USP drug classification > Blood Glucose Regulators > Antidiabetic Combinations > Canagliflozin/ Metformin Hydrochloride
Drug groups > Antidiabetic agent > DG02044  Hypoglycemic agent > DG03034  Combination of metformin and SGLT2 inhibitor
Drug classes > Antidiabetic agent > DG02044  Hypoglycemic agent
New drug approvals in Europe [br08329.html] > European public assessment reports (EPAR) authorised medicine

## Comment
ATC code: A10BD16
Product: D10587<US>

## Cross-references
PubChem: 254741549
